Pathway figure: Melatonin synthesis pathway
Paper: Melatonin: A Potential Regulator of DNA Methylation. Kinga Linowiecka, et al. Antioxidants (Basel). 2023 Jun;12(6). PMC10295183, F1

Caption: Melatonin synthesis pathway. Abbreviations: TPH: tryptophan hydroxylase; AAD: amino acid decarboxylase; AANAT: aralkylamine N-acetyltransferase; HIOMT: hydroxyindole-O-methyltransferase; NAS: N-acetyloserotonin
